UDP-N-acetyl-D-glucosamine biosynthesis I

Organism: Escherichia coli K-12 MG1655
Source: EcoCyc 27.1

Steps:
1. α-D-glucose 6-phosphate <=> β-D-fructofuranose 6-phosphate (EC 5.3.1.9; PGLUCISOM-RXN)
   enzyme: glucose-6-phosphate isomerase, encoded by pgi (b4025); inhibited by D-gluconate 6-phosphate, phosphoenolpyruvate (competitive); Km β-D-fructofuranose 6-phosphate 200 µM, β-D-fructofuranose 6-phosphate 78 µM, α-D-glucose 6-phosphate 1018 µM; evidence: experimental, PMID 5328748, 1097391, 368027, 17239859, 17307338, 7004378. Note: The equilibrium constant for the reaction is 0.30 [PMID 17239859].  The data from [PMID 7004378] are for E. coli K 10.  Early work suggested that low cellular pH inhibits the phosphoglucose isomerase reaction [PMID 14249126].
   enzyme: glucose-6-phosphate isomerase, encoded by kduI (b2843); evidence: experimental, PMID 32179131. Note: The equilibrium constant ([F6P]eq/[G6P]eq) is 0.32 [PMID 32179131].
2. β-D-fructofuranose 6-phosphate + L-glutamine <=> D-glucosamine-6-phosphate + L-glutamate (EC 2.6.1.16; L-GLN-FRUCT-6-P-AMINOTRANS-RXN)
   enzyme: L-glutamine—D-fructose-6-phosphate aminotransferase, encoded by glmS (b3729); inhibited by 6-diazo-5-oxonorleucine (competitive), L-glutamate-5-semialdehyde (competitive), glutarate semialdehyde (irreversible), N-3-fumaroyl-(S)-2,3-diaminopropanoate (competitive), N3-(4-methoxyfumaroyl)-L-2,3-diaminopropanoate (competitive), diethylpyrocarbonate, pyridoxal 5'-phosphate (competitive), L-glutamate (competitive), 2-deoxy-2-amino glucitol-6-phosphate (competitive), iodoacetamide (irreversible), N-iodoacetylglucosamine 6-phosphate (irreversible), pyridoxal 5'-phosphate; Km L-glutamine 170 µM, L-glutamine 200 µM, L-glutamine 400 µM, β-D-fructofuranose 6-phosphate 360 µM, L-glutamine 270 µM; kcat L-glutamine 17.2 /s, L-glutamate 9.81 /s, L-glutamine 0.97 /s, L-glutamine 17.17 /s; evidence: experimental, PMID 3884731, 3297136, 3134953, 5541523, 1915361, 1731613, 7547881, 9151973, 10617596, 17559838, 8621700. Note: The enzyme was first purified from E. coli B [PMID 13827775].
3. D-glucosamine-6-phosphate <=> D-glucosamine 1-phosphate (EC 5.4.2.10; 5.4.2.10-RXN)
   enzyme: phosphoglucosamine mutase, encoded by glmM (b3176); cofactors: glucosamine 1,6-diphosphate; Km α-D-glucopyranose 1-phosphate 650 µM, D-glucosamine-6-phosphate 50 µM, D-glucosamine 1-phosphate 80 µM; kcat α-D-glucopyranose 1-phosphate 0.0055 /s, D-glucosamine-6-phosphate 7.9 /s; evidence: experimental, PMID 10671448, 8550580, 10231382. Note: When assayed under conditions that did not involve coupled enzymes that utilized the products of the reaction, no formation of GlcN-1-P from GlcN-6-P could be detected, and only 10% of GlcN-1-P was converted to GlcN-6-P [PMID 10231382].  Formation of glucose-6-phosphate from glucose-1-phosphate in the presence of glucose-1,6-diphosphate occurs at a rate 1400-fold lower than the rate when utilizing the glucosamine substrates [PMID 10231382].
4. D-glucosamine 1-phosphate + acetyl-CoA => H+ + N-acetyl-α-D-glucosamine 1-phosphate + coenzyme A (EC 2.3.1.157; 2.3.1.157-RXN)
   enzyme: glucosamine-1-phosphate acetyltransferase, encoded by glmU (b3730); cofactors: Mg2+; inhibited by iodoacetamide, p-hydroxymercuribenzoate, 2-nitro-5-thiocyanobenzoate, 5,5'-dithio-bis-2-nitrobenzoate, UDP-N-acetyl-α-D-muramate, N-acetylmuramic acid 1-phosphate, N-acetyl-α-D-glucosamine 1-phosphate (competitive), N-ethylmaleimide, N-acetylmuramate; Km D-glucosamine 1-phosphate 150 µM, acetyl-CoA 600 µM; evidence: experimental, PMID 8083170, 8555230, 9733680, 10428949, 11084021. Note: There is conflicting evidence regarding inhibitors of the enzyme. [PMID 8083170] reported that UDP-N-acetylmuramate is the best inhibitor tested, leading to 89% inhibition at 0.1 mM, whereas [PMID 8555230] found no inhibition by either 0.1 mM UDP-N-acetylmuramate or 10 mM N-acetylmuramate.   The product of the reaction, GlcNAc-1-P, shows 50% inhibition at 0.1 mM [PMID 8083170].  The Km for the alternative substrates galactosamine-1-phosphate is 15 mM and for propionyl-CoA 840 µM [PMID 8555230].
5. H+ + N-acetyl-α-D-glucosamine 1-phosphate + UTP => UDP-N-acetyl-α-D-glucosamine + diphosphate (EC 2.7.7.23; NAG1P-URIDYLTRANS-RXN)
   enzyme: N-acetylglucosamine-1-phosphate uridyltransferase, encoded by glmU (b3730); cofactors: Mg2+; Km N-acetyl-α-D-glucosamine 1-phosphate 18 µM, UTP 17 µM; evidence: experimental, PMID 19904366, 8407787, 8083170, 8689233, 8555230, 9733680, 10428949, 11084021. Note: The reaction appears reversible in vitro, with the equilibrium constant estimated to be between 0.15 and 0.3. However, in vivo, the reaction is expected to be unidirectional due to the removal of diphosphate [PMID 8083170].  The substrate specificity of a truncated protein containing only the N-terminal uridyltransferase domain has been determined. Results with the full-length protein are similar [PMID 19804974].

Genes (5): pgi, kduI, glmS, glmM, glmU

Identifier: UDPNAGSYN-PWY
Synonyms: UDP-N-acetyl-D-glucosamine biosynthesis
Pathway class: UDP-N-acetyl-D-glucosamine Biosynthesis
Part of: O-antigen building blocks biosynthesis (E. coli)
Linked pathways: D-glucosamine-6-phosphate -> an [HPr protein]-Nπ-phospho-L-histidine [in] + D-glucosamine [out] => D-glucosamine-6-phosphate [in] + an [HPr]-L-histidine [in]; UDP-N-acetyl-α-D-glucosamine -> peptidoglycan biosynthesis I (meso-diaminopimelate containing) -> lipid IVA biosynthesis (E. coli) -> enterobacterial common antigen biosynthesis; β-D-fructofuranose 6-phosphate -> glycolysis I (from glucose 6-phosphate) -> D-fructofuranose PTS permease
Evidence: experimental

Summary:
UDP-N-acetyl-α-D-glucosamine (UDP-GlcNAc) is an essential precursor of cell wall peptidoglycan, lipopolysaccharide and enterobacterial common antigen. This situates UDP-GlcNAc at a branch point in metabolism, each fork leading to synthesis of a major envelope component of the cell. The enzymes of these pathways are targets for development of novel antibacterial compounds (reviewed in [PMID 17692001]).

L-glutamine—D-fructose-6-phosphate aminotransferase, or GFAT, catalyzes the first committed step in UDP-GlcNAc biosynthesis from fructose-6-phosphate. The product of this first reaction, D-glucosamine-6-phosphate, can also be transported into the cell and utilized as a source of carbon; thus, expression of GFAT is controlled at several levels. For details on regulation and the mechanism of uncoupling it from the regulation of glmU expression, please see the protein page: L-glutamine—D-fructose-6-phosphate aminotransferase.

D-glucosamine-6-phosphate is then converted to D-glucosamine 1-phosphate by phosphoglucosamine mutase. The two final reactions of the pathway, transfer of an acetyl group from acetyl-CoA to form N-acetyl-α-D-glucosamine 1-phosphate and transfer of a uridyl group to form the final product, UDP-GlcNAc, are carried out by a bifunctional enzyme, GlmU, which contains two domains that carry out each reaction independently.

Review: [PMID 18266853]
